Reaction catalysed:
- (3,5-dihydroxyphenyl)acetyl-CoA + O2 = 2-(3,5-dihydroxyphenyl)-2-oxoacetate + CoA + H(+)
Rhea reactions: (3,5-dihydroxyphenyl)acetyl-CoA + O2 = 2-(3,5-dihydroxyphenyl)-2-oxoacetate + CoA + H(+) (RHEA:44632)

Swiss-Prot proteins (2 in 2 organisms):
- Amycolatopsis orientalis (Nocardia orientalis): dpgC (G4V4T6)
- Streptomyces toyocaensis: BU52_01220 (Q8KLK7)

This is EC 1.13.11.80, (3,5-dihydroxyphenyl)acetyl-CoA 1,2-dioxygenase.
Class: Oxidoreductases (EC 1.-.-.-) > Acting on single donors with incorporation of molecular oxygen (oxygenases). The oxygen incorporated need not be derived from O2 (EC 1.13.-.-) > With incorporation of two atoms of oxygen (EC 1.13.11.-)
Comments:
- The enzyme, characterized from bacteria Streptomyces toyocaensis and Amycolatopsis orientalis, is involved in the biosynthesis of (3,5-dihydroxyphenyl)glycine, a component of the glycopeptide antibiotic vancomycin.
